Sesn3 (MGI:MGI:1922997)
Organism: Mus musculus
Type: Gene Ontology causal activity model

Annotated activities:
- Sesn3 acts causally upstream of or within response to insulin [PMID 22958918]
- Sesn3 acts causally upstream of or within regulation of phosphatidylinositol 3-kinase/protein kinase B signal transduction [PMID 22958918]
- Sesn3 acts causally upstream of or within glucose homeostasis [PMID 22958918]